3-epi-6-Deoxocathasterone
KEGG compound C16251

## Properties
Formula: C28H50O2
Exact mass: 418.3811
Mol weight: 418.6954

## Reactions
22alpha-Hydroxy-5alpha-campestan-3-one <=> 3-epi-6-Deoxocathasterone (R07788)
3-epi-6-Deoxocathasterone + [Reduced NADPH---hemoprotein reductase] + Oxygen <=> 6-Deoxotyphasterol + [Oxidized NADPH---hemoprotein reductase] + H2O (R07792, EC 1.14.14.147)

## Pathways
Brassinosteroid biosynthesis (map00905)

## Classification
Lipids > ST  Sterol lipids > ST01 Sterols > ST0103 Ergosterols and C24-methyl derivatives

## Cross-references
PubChem: 47205559
ChEBI: 59410
LIPIDMAPS: LMST01031120
NIKKAJI: J1.831.611K
